Regulon: PdxR regulon
Species: Listeria welshimeri serovar 6b str. SLCC5334
Database: RegPrecise 3
Biological process: Pyridoxine biosynthesis
Effector: Pyridoxal-5-phosphate
Regulator family: GntR/MocR
Regulator locus tag: lwe2121
Regulog: PdxR - Listeriaceae
Regulator type: Transcription factor
Size: 3 genes in 2 operons
Method: comparative genomics reconstruction; positions are relative to the first gene's start codon

Regulated operons:
- pdxS-pdxT. Site: AATTGGATG-(10)-CATCCAATT at -105 (score 10.4). Genes: pdxS (lwe2122): Pyridoxine biosynthesis glutamine amidotransferase, synthase subunit (EC 2.4.2.-); pdxT (lwe2123): Pyridoxine biosynthesis glutamine amidotransferase, glutaminase subunit (EC 2.4.2.-).
- pdxR. Site: AATTGGATG-(10)-CATCCAATT at -47 (score 10.4). Genes: pdxR (lwe2121): Predicted transcriptional regulator of pyridoxine metabolism, GntR family.
